Regulon: TunR regulon
Organism: Desulfovibrio vulgaris str. Miyazaki F
Source: RegPrecise 3
Regulator type: Transcription factor
Regulation mode: activator
Size: 17 genes in 9 operons
Method: comparative genomics reconstruction; positions are relative to the first gene's start codon
Biological process: Tungsten homeostasis; Molybdenum homeostasis
Effector: Molybdate; Tungsten
Regulator family: TunR
Regulator locus tag: DvMF_2476
Regulog: TunR - Desulfovibrionales

Regulated operons:
- tupB-tupA-tupC. Site: TGTGCACGTTTTCTGCTTGTTTCGTGACTG at -117 (score 4.6). Genes: tupB (DvMF_2780): ABC-type tungstate transport system, periplasmic binding protein; tupA (DvMF_2781): ABC-type tungstate transport system, permease protein; tupC (DvMF_2782): ABC-type tungstate transport system, ATP-binding protein.
- fdhE-fdhD-mobA-moaA. Site: CAGGCACGGCCTGCCGGAAAATCGTGACCG at -83 (score 6). Genes: fdhE (DvMF_1233): formate dehydrogenase formation protein FdhE; fdhD (DvMF_1232): Formate dehydrogenase chain D (EC 1.2.1.2); mobA (DvMF_1231): molybdopterin-guanine dinucleotide biosynthesis protein A, putative; moaA (DvMF_1230): Molybdenum cofactor biosynthesis protein MoaA.
- modE. Site: CAGTCACGCGAACCATGCCGGACGTGACCC at -96 (score 5.9). Genes: modE (DvMF_0650): Molybdate-responsive transcriptional regulator ModE.
- DvMF_2403. Site: CGGTCACGATAATTTTATTTTGCATGGCTC at -145 (score 4.9). Genes: DvMF_2403: Molybdate-binding domain of ModE.
- TunR. Site: CGGTCACCTGGGCTGTTTTTTTCGTGACTG at -108 (score 5.7). Genes: TunR (DvMF_2476): XerD family transcriptional regulator.
- DvMF_2475-modA. Site: CAGTCACGAAAAAAACAGCCCAGGTGACCG at -235 (score 5.7). Genes: DvMF_2475: COG1720: Uncharacterized conserved protein; modA (DvMF_2474): Molybdenum ABC transporter, periplasmic molybdenum-binding protein ModA (TC 3.A.1.8.1).
- phsA-phsB. Sites: CGGGCACGATATGTCCTGCTTTCGTGCCTG at -335 (score 5.6); TGGTCACGCGTGTATCGGAATGCGTGTTCC at -138 (score 4.6). Genes: phsA (DvMF_0320): molybdopterin oxidoreductase; phsB (DvMF_0319): 4Fe-4S ferredoxin, iron-sulfur binding domain protein.
- DvMF_1613. Sites: CCTACACGCTTTGCATCCAACCCGTGACCA at -371 (score 4.5); ATGTCACGCCAAGTCGCGCTTCCGTGACTG at -243 (score 5.6). Genes: DvMF_1613: molybdopterin binding domain.
- modB-modC. Site: CGGTCACCAAGACGAAAGTTTTCGTGCCTC at -67 (score 5.4). Genes: modB (DvMF_2478): Molybdenum transport system permease protein ModB (TC 3.A.1.8.1); modC (DvMF_2477): Molybdenum transport ATP-binding protein ModC (TC 3.A.1.8.1).
